Organism: Homo sapiens
Source: DIANA-TarBase

Experimentally supported targets (371):
RPS3, MYSM1, CUL2, RCOR1, ARB2A, BRCA2, PWWP3A, PLAA, B4GALT4, WLS, NIPBL, WDFY2, SOCS1, SOX4, USP34, TM4SF1, SLC12A6, LSS, GPX3, CAND1, AGO2, NR3C1, DDAH1, VEGFC, SSR3,
SEC31A, POLQ, ZBTB7A, YWHAG, SEMA3A, SFXN1, MIGA2, GFM1, FUCA1, GIGYF1, EEA1, PANK3, SERPINE1, E2F7, RIOK3, UBE3C, NAV1, CAPRIN1, SLC25A36, SPCS3, TECPR1, PFN2, IGF2R, C2CD3, PRDM1,
DENND4C, XPOT, FOCAD, AP3B1, RETREG3, RAP2B, CASP4, RGS1, OSBPL3, TRIM44, GALNT1, AFF4, AHNAK, TMCC1, ZNF521, ELOVL5, PIGA, STRIP1, TMED10, MTRNR2L3, SSBP2, TRIAP1, SMARCA5, KLHL42, TAOK1,
PIP4K2B, PREPL, TNRC6A, TASOR, SNTB2, KIAA0040, CMAS, ZNF516, NAPG, TSPYL4, ANTXR2, HBS1L, CPE, RASA2, SUCO, FHIP2A, LHFPL2, IFNGR2, PSMB1, APLN, YWHAZ, ELL2, PHIP, PPP2R2D, SEC23IP,
AMOTL1, TACC1, TSPAN2, AGPAT5, KLHL5, RNF138, CUL5, GALNT2, CELF3, TMEM87B, IQCB1, ARLN, RRM2B, HNRNPM, SEC24A, BTLA, PDCL, C6orf136, ZNF33A, DDIT4, JUNB, CBR4, SYNGR3, GNAI2, CDC27,
TMEM131, ZDHHC21, LCOR, SAMTOR, PRRX1, ATXN7L3B, GLS, BRD4, SLCO5A1, LRP6, REV3L, LEMD3, PHF10, ARID5B, PHACTR2, MICAL2, FAM43A, WDR26, CCDC71L, SRSF7, RORA, ZNF354C, TENT5A, KLHL15, PRRC2C,
TAOK3, XPO1, NOVA1, PPP3CA, CCDC47, CCDC117, TASOR2, CD226, SMARCAD1, FAF2, TP53INP1, IKZF2, ABCA12, EPAS1, SOCS3, ERLIN1, RALGPS2, ZCCHC2, C2CD2, SIAH1, CHORDC1, DCTN4, USP37, RRM2, NEDD4,
FRMD6, DYNLT1, PHLDB2, PAPOLA, SPATA13, RAB32, HLA-DRA, SLC41A2, NID1, SH2B3, FBXO45, FCHSD2, PHF20, NEUROD1, GLCCI1, RAC1, SEC23A, FBXO30, FAP, POLR1A, C1QBP, PICALM, LNPEP, WDR5, TPRG1L,
BRWD3, MAP3K7, CRMP1, PSME4, ARID4B, ZNF480, AKT1S1, TRIM23, FAM120A, TPM4, PLA2G12A, RER1, ZCCHC14, DYNC1LI2, RNF168, LIN9, ANKRA2, EEF1AKMT3, GIGYF2, LRRC8D, MAN1A2, KLF9, NKTR, ZC3H12C, MAFG,
DCUN1D3, IPO7, UBE2K, SP3, ZNF207, CCNT2, GARRE1, PARP1, AHR, RPA2, CLN8, CDK6, CHD9, SERINC3, ALDH2, RNF122, BIRC3, TLCD4, SURF4, CARNMT1, RBM6, CAPZA1, RASA1, BCL10, STK35,
CTHRC1, SLC35D1, ASH1L, GNPDA1, PLXNC1, CCDC43, PPP2R1B, BAZ2B, CD99, GFPT2, PHTF2, DLGAP4, RHOB, SAMD4A, BRWD1, ZBTB18, BDKRB2, RBM12B, PRPF6, PDSS2, ASB1, RRAGD, RCOR3, PDGFRB, ADRA2A,
PLAGL2, PHAF1, ZFX, MTRNR2L6, TFPI2, GALNT7, PPWD1, BIRC2, PTPN3, JADE3, XRN1, RNF220, DDX5, CFL2, SLC20A1, HABP4, B3GNT5, GALNT3, FAT1, MIB1, SMG1, AVEN, RAB11A, INSIG1, NDEL1,
MLXIP, ZNF100, TMEM184C, NT5DC3, PCLAF, DLG5, BCL6, SUN2, HSPA5, PDP2, DHX36, CPT2, EIF2A, TET3, PDE7A, DGKH, TRAPPC2, ARHGEF28, RASGRP3, TRIP12, CAMK2D, ZNF746, RASD1, URGCP, ATL2,
AKAP17A, TMEM182, CYFIP2, LMBR1, DMAC2, HYCC1, PLBD2, H6PD, GOLGA8B, GNA13, PER2, PGM1, EML4, JPT2, DENND5B, AHI1, RHEBL1, SRSF11, NOTCH1, NUP35, CNNM4, AVL9, PTBP3, MFSD11, CMTR2,
HSP90AA1, MYH9, MTRNR2L10, USP46, BTRC, FNDC3A, SCML1, TMEM33, SIDT2, CXCL6, GCNT3, ZNF791, HNRNPC, RAI14, STK17B, ASAP2, ZBTB25, UBE2V2, PABPC1, STARD7, EPG5

microRNA: hsa-miR-30c-5p
